MNXR187398: oleoyl-CoA 12-hydroxylase

Reaction: (9Z)-octadecenoyl-CoA + 2 FERROCYTOCHROME-B5 + O2 = (12R)-hydroxy-(9Z)-octadecenoyl-CoA + 2 FERRICYTOCHROME-B5 + H2O
Not balanced or not checked.

The same reaction in each source database:
- ModelSEED rxn47352 (oleoyl-CoA 12-hydroxylase): O2 + 2 H+ + cis-octadec-9-enoyl-coa + 2 FERROCYTOCHROME-B5 = H2O + 2 FERRICYTOCHROME-B5 + 12-hydroxy-9-octadecenoyl-CoA
